Pathway figure: Network pharmacology approach to decipher signaling pathways associated with target proteins of NSAIDs against COVID-19
Paper: Network pharmacology approach to decipher signaling pathways associated with target proteins of NSAIDs against COVID-19. Ki Kwang Oh, et al. Sci Rep. 2021;11:9606. PMC8100301, F6
Candidate Homo sapiens genes, from OCR of the figure and alias matching: BAD, CASP3, FABP2, PTGS2, EDNRA
Candidate Mus musculus genes, from OCR of the figure and alias matching: ras, Bad, Casp3, Fabp2, Mapk10, Ptgs2, Mapk14, Ednra, Pparg

Caption: Signaling pathway-Target protein-NSAID (STN) networks. Green circle: signaling pathway; Yellow square: target protein; Orange triangle: NSAID.
